cortisone + reduced [NADPH--hemoprotein reductase] + O2 = 6beta-hydroxycortisone + oxidized [NADPH--hemoprotein reductase] + H2O + H(+)
Rhea reaction RHEA:55832

Left side:
- cortisone: CHEBI:16962; formula C21H28O5, charge 0; SMILES C[C@]12CCC(=O)C=C1CC[C@@H]1[C@@H]2C(=O)C[C@@]2(C)[C@H]1CC[C@]2(O)C(=O)CO
- reduced [NADPH--hemoprotein reductase]: GENERIC:11964; reactive part FMNH2 (CHEBI:57618)
- O2 [dioxygen]: CHEBI:15379; formula O2, charge 0; SMILES O=O
Right side:
- 6beta-hydroxycortisone [6β-hydroxycortisone]: CHEBI:139269; formula C21H28O6, charge 0; SMILES C[C@]12CCC(=O)C=C1[C@H](O)C[C@@H]1[C@@H]2C(=O)C[C@@]2(C)[C@H]1CC[C@]2(O)C(=O)CO
- oxidized [NADPH--hemoprotein reductase]: GENERIC:11965; reactive part FMN (CHEBI:58210)
- H2O [water]: CHEBI:15377; formula H2O, charge 0; SMILES O
- H(+) [hydron]: CHEBI:15378; formula H, charge 1; SMILES [H+]
Reaction SMILES (left to right): [H][C@@]12CC[C@](O)(C(=O)CO)[C@@]1(C)CC(=O)[C@@]1([H])[C@@]2([H])CCC2=CC(=O)CC[C@@]21C.CC1=C(C)C=C2C(=C1)NC1=C(NC(=O)NC1=O)N2C[C@H](O)[C@H](O)[C@H](O)COP(=O)([O-])[O-].O=O>>[H][C@@]12CC[C@](O)(C(=O)CO)[C@@]1(C)CC(=O)[C@@]1([H])[C@@]2([H])C[C@@H](O)C2=CC(=O)CC[C@@]21C.CC1=C(C)C=C2C(=C1)/N=C1/C(=O)[N-]C(=O)N=C1N2C[C@H](O)[C@H](O)[C@H](O)COP(=O)([O-])[O-].[H]O[H].[H+]
Status: approved, chemically balanced.

Enzymes curated in Swiss-Prot (1 proteins, 1 organisms):
- Homo sapiens (Human): CYP3A4, Cytochrome P450 3A4 (P08684; physiological direction left-to-right; experimental; PMID:21490593)

Literature: PMID:21490593
